superpathway of L-tryptophan biosynthesis

Organism: Escherichia coli K-12 MG1655
Source: EcoCyc 27.1

Identifier: PWY-6629
Pathway class: Tryptophan Biosynthesis
Part of: superpathway of aromatic amino acid biosynthesis
Sub-pathways: L-tryptophan biosynthesis; chorismate biosynthesis I
Linked pathways: D-erythrose 4-phosphate -> pentose phosphate pathway (non-oxidative branch) I; L-serine -> L-serine biosynthesis; phosphoenolpyruvate -> glycolysis I (from glucose 6-phosphate); L-glutamine -> L-glutamine biosynthesis I

Reactions in order:
[3-dehydroquinate biosynthesis I]
1. phosphoenolpyruvate + D-erythrose 4-phosphate + H2O => 3-deoxy-D-arabino-heptulosonate 7-phosphate + phosphate (EC 2.5.1.54; DAHPSYN-RXN)
   enzyme: 3-deoxy-7-phosphoheptulonate synthase, encoded by aroF (b2601); inhibited by 3-deoxy-D-arabino-heptulosonate 7-phosphate, L-tyrosine (competitive), phosphate (noncompetitive), phosphate; Km D-erythrose 4-phosphate 81.4 µM, phosphoenolpyruvate 9 µM, phosphoenolpyruvate 13 µM, D-erythrose 4-phosphate 96.5 µM, phosphoenolpyruvate 5.8 µM; kcat phosphoenolpyruvate 29.5 /s, phosphoenolpyruvate 32 /s, phosphoenolpyruvate 122 /s; evidence: experimental, PMID 6104668, 6146618, 9387
   enzyme: 3-deoxy-7-phosphoheptulonate synthase, encoded by aroH (b1704); activated by Fe2+; inhibited by L-tryptophan; Km D-erythrose 4-phosphate 76 µM; kcat phosphoenolpyruvate 20.6 /s; evidence: experimental, PMID 1677907, 4218228, 4939760, 2903857, 6167722, 1672127, 9398312
   enzyme: 3-deoxy-7-phosphoheptulonate synthase, encoded by aroG (b0754); cofactors: Fe2+; inhibited by 2-phospho-D-glycerate (competitive), L-dihydrophenylalanine, 3-methylphosphoenolpyruvate (competitive), 3-propylphosphoenolpyruvate (competitive), L-alanine, β-2-thienyl-D,L-Alanine, 2,3-diphospho-D-glycerate (competitive), L-phenylalanine (allosteric), L-phenylalanine, 2 (competitive); Km D-erythrose 4-phosphate 21 µM, D-erythrose 4-phosphate 86 µM, D-erythrose 4-phosphate 250 µM, D-erythrose 4-phosphate 900 µM, phosphoenolpyruvate 9 µM, phosphoenolpyruvate 35 µM, phosphoenolpyruvate 80 µM; kcat phosphoenolpyruvate 32 /s, phosphoenolpyruvate 62.3 /s, D-erythrose 4-phosphate 71 /s; evidence: experimental, PMID 6125934, 15837321, 12952, 26682, 27065204, 10988284, 9883883, 15378531. Note: The enzyme was initially isolated from the E. coli W mutant 83-24 [PMID 14850475, 13654249].  L-tryptophan and L-tyrosine also inhibit the enzymatic activity by ~20% at a concentration of 100 µM [PMID 27065204].
2. 3-deoxy-D-arabino-heptulosonate 7-phosphate => phosphate + 3-dehydroquinate (EC 4.2.3.4; 3-DEHYDROQUINATE-SYNTHASE-RXN)
   enzyme: 3-dehydroquinate synthase, encoded by aroB (b3389); cofactors: Zn2+, NAD+, Co2+; inhibited by a oxygen substituted quinate, DAHP-o-methyl glycoside, α-(2,6-anhydro-3-deoxy-D-arabino-heptulopyranosid)onate 7-phosphonate (competitive), α-(2,6-anhydro-3-deoxy-D-arabino-heptulopyranosid)onate 7-phosphate (competitive), β-(2,6-anhydro-3-deoxy-D-arabino-heptulopyranosid)onate 7-phosphate (competitive), NAD+, 3-deoxy-D-arabino-heptulosonate 7-phosphate (competitive); Km 3-deoxy-D-arabino-heptulosonate 7-phosphate 0.55 µM, 3-deoxy-D-arabino-heptulosonate 7-phosphate 0.6 µM, 3-deoxy-D-arabino-heptulosonate 7-phosphate 5.7 µM, 3-deoxy-D-arabino-heptulosonate 7-phosphate 33 µM; kcat 3-deoxy-D-arabino-heptulosonate 7-phosphate 16 /s, 3-deoxy-D-arabino-heptulosonate 7-phosphate 25000 /s; evidence: experimental, PMID 353051, 344312, 6386050, 793638, 3009224, 2514789
[chorismate biosynthesis from 3-dehydroquinate]
3. 3-dehydroquinate <=> H2O + 3-dehydroshikimate (EC 4.2.1.10; 3-DEHYDROQUINATE-DEHYDRATASE-RXN)
   enzyme: 3-dehydroquinate dehydratase, encoded by aroD (b1693); inhibited by 3-dehydroquinate, chloride (competitive), acetate (competitive), diethylpyrocarbonate, sodium tetrahydridoborate, succinate (competitive); Km 3-dehydroquinate 15 µM, 3-dehydroquinate 440 µM, 3-dehydroquinate 18 µM; evidence: experimental, PMID 3541912, 7021325, 2950851
4. H+ + NADPH + 3-dehydroshikimate => NADP+ + shikimate (EC 1.1.1.25; SHIKIMATE-5-DEHYDROGENASE-RXN)
   enzyme: shikimate dehydrogenase, encoded by aroE (b3281); inhibited by shikimate (mixed); Km shikimate 130 µM, NADP+ 58 µM, shikimate 102 µM, NADP+ 347 µM, 3-dehydroquinate 1200 µM, 3-dehydroshikimate 110 µM, NADP+ 56 µM, shikimate 65 µM; kcat shikimate 190 /s, NADP+ 186 /s, shikimate 8750 /s, shikimate 236.667 /s; evidence: experimental, PMID 3883995, 12637497, 21279669, 28633311. Note: The enzyme is often assayed in the reverse direction in vitro [PMID 3883995, 12637497]. It is also able to further dehydrogenate 3-dehydroshikimate to 3,5-dehydroshikimate, which spontaneously converts to gallic acid [PMID 21279669].  Partial purification of the enzyme from E. coli W was reported by [PMID 14367339].  Contrary to previous results, [PMID 28633311] showed a small amount of activity of the wild-type enzyme with NAD+.
5. shikimate + ATP => H+ + shikimate 3-phosphate + ADP (EC 2.7.1.71; SHIKIMATE-KINASE-RXN)
   enzyme: shikimate kinase, encoded by aroL (b0388); cofactors: Mg2+; Km ATP 160 µM, shikimate 200 µM; evidence: experimental, PMID 222728, 3001024, 3001025, 3026317, 3001029, 3037263
   enzyme: shikimate kinase, encoded by aroK (b3390); Km shikimate 400 µM, shikimate 5000 µM, shikimate 20000 µM; evidence: author statement, experimental, PMID 222728, 1309529, 3001029, 8682786, 22728194, 27558633, 3037263, 23526945. Note: In unpublished observations cited in [PMID 3001029], the Km for shikimate appeared to be >20 mM. With partially purified enzyme, the Km for shikimate was >5 mM [PMID 3037263].
6. shikimate 3-phosphate + phosphoenolpyruvate <=> 5-enolpyruvoyl-shikimate 3-phosphate + phosphate (EC 2.5.1.19; 2.5.1.19-RXN)
   enzyme: 3-phosphoshikimate 1-carboxyvinyltransferase, encoded by aroA (b0908); activated by phosphoenolpyruvate; inhibited by 5-enolpyruvoyl-shikimate 3-phosphate, pyridoxal 5'-phosphate, glyphosate (competitive), pyruvate, 3-bromopyruvate; Km phosphoenolpyruvate 60 µM, shikimate 3-phosphate 3.2 µM, shikimate 3-phosphate 18 µM, shikimate 3-phosphate 48 µM, shikimate 3-phosphate 110 µM, shikimate 3-phosphate 140 µM, phosphate 2500 µM, phosphate 4600 µM, phosphoenolpyruvate 21 µM, phosphoenolpyruvate 22.3 µM, phosphoenolpyruvate 25 µM, phosphoenolpyruvate 40 µM, phosphoenolpyruvate 45 µM, phosphoenolpyruvate 88 µM, phosphoenolpyruvate 100 µM, phosphoenolpyruvate 150 µM, phosphoenolpyruvate 160 µM, phosphoenolpyruvate 22500 µM, shikimate 3-phosphate 20 µM, shikimate 3-phosphate 135 µM, 5-enolpyruvoyl-shikimate 3-phosphate 11 µM, phosphate 2.5 µM, phosphoenolpyruvate 15 µM, shikimate 3-phosphate 3.5 µM; kcat shikimate 3-phosphate 56.6 /s, 5-enolpyruvoyl-shikimate 3-phosphate 1.2e-05 /s, phosphoenolpyruvate 4.5e-06 /s, phosphoenolpyruvate 4.9e-05 /s, phosphoenolpyruvate 8e-05 /s, phosphoenolpyruvate 14 /s, phosphoenolpyruvate 26.4 /s, phosphoenolpyruvate 32 /s, phosphoenolpyruvate 100 /s; evidence: experimental, PMID 6351837, 4942558, 3518706, 6229418, 3121621, 4289188
7. 5-enolpyruvoyl-shikimate 3-phosphate => phosphate + chorismate (EC 4.2.3.5; CHORISMATE-SYNTHASE-RXN)
   enzyme: chorismate synthase, encoded by aroC (b2329); cofactors: FMNH2; inhibited by (6R)-6-fluoro-5-enolpyruvoylshikimate 3-phosphate (competitive), (6S)-6-fluoro-5-enolpyruvoylshikimate 3-phosphate (competitive); Km 5-enolpyruvoyl-shikimate 3-phosphate 1.3 µM; evidence: experimental, PMID 8703965, 7978236, 10956653, 7559411, 2969724
[L-tryptophan biosynthesis]
8. chorismate + L-glutamine => H+ + anthranilate + pyruvate + L-glutamate (EC 4.1.3.27; ANTHRANSYN-RXN)
   enzyme: anthranilate synthase, encoded by trpD (b1263) + trpE (b1264); cofactors: Mg2+; inhibited by 7-methyl-L-tryptophan (competitive), L-tryptophan (noncompetitive), L-tryptophan (competitive); Km chorismate 1.2 µM, chorismate 5.5 µM; evidence: experimental, PMID 4886289. Note: Both tryptophan and 7-methyltryptophan are competitive inhibitors with respect to chorismate [PMID 5333199, 4904235].
9. anthranilate + 5-phospho-α-D-ribose 1-diphosphate => N-(5-phosphoribosyl)-anthranilate + diphosphate (EC 2.4.2.18; PRTRANS-RXN)
   enzyme: anthranilate phosphoribosyl transferase, encoded by trpD (b1263); Km anthranilate 0.58 µM, 5-phospho-α-D-ribose 1-diphosphate 50 µM; evidence: experimental, PMID 2428387. Note: Tryptophan is a competitive inhibitor with respect to 5-phosphoribosyl 1-pyrophosphate. The Ki for this inhibition is 0.5 µM [PMID 2428387].
10. N-(5-phosphoribosyl)-anthranilate => 1-(o-carboxyphenylamino)-1'-deoxyribulose 5'-phosphate (EC 5.3.1.24; PRAISOM-RXN)
   enzyme: phosphoribosylanthranilate isomerase, encoded by trpC (b1262); evidence: experimental, PMID 4865047, 7727401. Note: The N-(5'-phosphoribosyl)-anthranilate isomerase reaction catalyzed by TrpC is an intramolecular redox reaction, also known as an Amadori rearrangement. The proposed mechanism favors the direction of 1-(o-carboxyphenylamino)-1'-deoxyribulose-5'-phosphate formation (in [PMID 7727401]).
11. H+ + 1-(o-carboxyphenylamino)-1'-deoxyribulose 5'-phosphate => (1S,2R)-1-C-(indol-3-yl)glycerol 3-phosphate + CO2 + H2O (EC 4.1.1.48; IGPSYN-RXN)
   enzyme: indole-3-glycerol phosphate synthase, encoded by trpC (b1262); inhibited by 3-methylanthranilate, 5-methylanthranilate, anthranilate, 5-fluoroanthranilate, 4-methylanthranilate, rCdRP; Km 1-(o-carboxyphenylamino)-1'-deoxyribulose 5'-phosphate 5 µM; evidence: experimental, PMID 5332729. Note: In the indole-glycerol phosphate synthase reaction catalyzed by TrpC the substrate 1-(o-carboxyphenylamino)-1'-deoxyribulose-5'-phosphate undergoes an irreversible ring closure to yield indole-3-glycerol-phosphate, carbon dioxide and water (in [PMID 9605328]).  No cofactors or metal ions have been identified as essential for catalysis [PMID 2494074].
12. (1S,2R)-1-C-(indol-3-yl)glycerol 3-phosphate <=> indole + D-glyceraldehyde 3-phosphate (EC 4.1.2.8; RXN0-2381)
   enzyme: indoleglycerol phosphate aldolase, encoded by trpA (b1260); inhibited by indolepropanol phosphate (competitive); evidence: experimental, PMID 2888759, 13696310. Note: This partial reaction catalyzed by the α subunit alone is reversible, while the overall physiological reaction catalyzed by the α2β2 tryptophan synthase complex is not (in [PMID 1899028]).  The reverse partial reaction (indoleglycerol phosphate synthesis) catalyzed by either the α2β2 complex [PMID 949971], or the α subunit [PMID 949972], has been subjected to steady-state kinetic analysis to define the reaction mechanism.
13. indole + L-serine => L-tryptophan + H2O (EC 4.2.1.122; RXN0-2382)
   enzyme: tryptophan synthase, encoded by trpB (b1261); cofactors: pyridoxal 5'-phosphate; evidence: experimental, PMID 2021608. Note: In this reaction indole condenses with L-serine to produce L-tryptophan. The ability of the isolated, purified holo-β2-subunit of tryptophan synthase (containing two molecules of pyridoxal 5'-phosphate bound per dimer) to catalyze this reaction was shown in experiments that compared the activities of native holo-β2-subunit and holo-β2-subunit proteolytically nicked at E-296 [PMID 2021608].  This β subunit-catalyzed partial reaction is considered to be practically irreversible (in [PMID 1899028]).

Genes (15): aroF, aroH, aroG, aroB, aroD, aroE, aroL, aroK, aroA, aroC, trpD, trpE, trpC, trpA, trpB
